Regulon: ylbH regulon
Species: Bacillus cereus ATCC 14579
Database: RegPrecise 3
Regulator family: RF00516
Regulog: ylbH - Bacillales
Regulator type: RNA regulatory element
Size: 2 genes in 1 operons
Method: comparative genomics reconstruction; positions are relative to the first gene's start codon

Regulated operons:
- ylbH-coaD. Element: AAGAAAAAAAACCCT... at -440 (score 115.6). Genes: ylbH (BC3930): Ribosomal RNA small subunit methyltransferase D (EC 2.1.1.-); coaD (BC3929): Phosphopantetheine adenylyltransferase (EC 2.7.7.3).
